Pathway figure: Role of miR-302 during human ESCs (hESC) neural differentiation
Paper: Regulatory Non-Coding RNAs in Pluripotent Stem Cells. Alessandro Rosa, et al. Int J Mol Sci. 2013 Jul;14(7):14346-14373. PMC3742248, F2
Candidate Homo sapiens genes, from OCR of the figure and alias matching: LEFTY1, LEFTY2, NODAL, NANOG, SOX2, TCF3, NR2F2

Caption: Role of miR-302 during human ESCs (hESC) neural differentiation. Transcription from the miR-302 locus is activated by the ESC core transcriptional regulatory circuitry. miR-302 post-transcriptionally inhibits NR2F2 which in turn is an inhibitor of Oct4. In a negative feedback loop, Oct4 inhibits NR2F2 transcription. NR2F2 expression is necessary for proper activation of neuroectoderm genes. miR-302 also targets inhibitors of both branches of the TGFβ pathway: the Nodal inhibitors, Lefty1 and Lefty 2, and the bone morphogenetic protein (BMP) inhibitors, DAZAP2, SLAIN1 and TOB2. According to the neural default model, inhibition of both branches of the TGFβ pathway leads to neural induction. Thus, by targeting inhibitors of both branches miR-302 has a negative effect on neural induction.
